L-threonine biosynthesis in Escherichia coli (strain ATCC 8739 / DSM 1576 / NBRC 3972 / NCIMB 8545 / WDCM 00012 / Crooks)

Class: Amino-acid biosynthesis

Sub-pathway: L-threonine from L-aspartate
Step 4 of 5: Homoserine kinase, gene thrB (EcolC_3652), UniProt B1IRH0, EC 2.7.1.39
  L-homoserine + ATP = O-phospho-L-homoserine + ADP + H(+) [RHEA:13985]
  Location: Cytoplasm
  Function: Catalyzes the ATP-dependent phosphorylation of L-homoserine to L-homoserine phosphate.
  Evidence for the pathway: by sequence model
